L-arabinan degradation in Geobacillus thermodenitrificans

Class: Glycan metabolism

Member: Intracellular endo-alpha-(1->5)-L-arabinanase, gene abn-ts, UniProt Q93HT9, EC 3.2.1.99
  Endohydrolysis of (1->5)-alpha-arabinofuranosidic linkages in (1->5)-arabinans.
  Cofactors: Ca(2+)
  Location: Cytoplasm
